Enzyme: Transferred to
EC 1.99.1.5
